Pathway: L-threonine biosynthesis
Organism: Streptococcus suis (strain 05ZYH33)

Class: Amino-acid biosynthesis

Sub-pathway: L-threonine from L-aspartate
Step 4 of 5: Homoserine kinase, gene thrB (SSU05_0803), UniProt A4VUI0, EC 2.7.1.39
  L-homoserine + ATP = O-phospho-L-homoserine + ADP + H(+) [RHEA:13985]
  Location: Cytoplasm
  Evidence for the pathway: by sequence model
